MNXR105962: Amino Acid-Polyamine-Organocation (APC)

Reaction: L-histidine (MNXM1107769) [side 1] + L-threonine (MNXM142) [side 2] = L-histidine (MNXM1107769) [side 2] + L-threonine (MNXM142) [side 1]
Mass and charge balanced. Transport between compartments.
Compounds:
- L-histidine (MNXM1107769; chebi:57595), C6H9N3O2, charge 0, SMILES [NH3+][C@@H](CC1=CNC=N1)C(=O)[O-]
- L-threonine (MNXM142; chebi:57926), C4H9NO3, charge 0, SMILES C[C@@H](O)[C@H]([NH3+])C(=O)[O-]
EC numbers: 2.A.3.8.15

The same reaction in each source database:
- BiGG r2053 (Amino Acid-Polyamine-Organocation (APC)): L-Histidine [cytosol] + L-Threonine [extracellular] = L-Threonine [cytosol] + L-Histidine [extracellular]
- VMH r2053: L-threonine [cytosol] + L-histidine [extracellular] => L-threonine [extracellular] + L-histidine [cytosol]
